MNXR206361: reaction in the MetaNetX namespace

Reaction: 1-phosphatidyl-1D-myo-inositol 3,4-bisphosphate(5-) (MNXM1564050) + ATP (MNXM3) = ADP (MNXM40333) + Phosphatidylinositol-3,4,5-trisphosphate (MNXM726368)
Not balanced or not checked.
Compounds:
- 1-phosphatidyl-1D-myo-inositol 3,4-bisphosphate(5-) (MNXM1564050; vmhM:pail34p_hs), C11H14O19P3*2, charge -5, SMILES [*]C(=O)OC[C@H](COP(=O)([O-])O[C@H]1[C@H](O)[C@@H](O)[C@H](OP(=O)([O-])[O-])[C@@H](OP(=O)([O-])[O-])[C@H]1O)OC([*])=O
- ATP (MNXM3; chebi:30616), C10H12N5O13P3, charge -4, SMILES NC1=NC=NC2=C1N=CN2[C@@H]1O[C@H](COP(=O)([O-])OP(=O)([O-])OP(=O)([O-])[O-])[C@@H](O)[C@H]1O
- ADP (MNXM40333; chebi:456216), C10H12N5O10P2, charge -3, SMILES NC1=NC=NC2=C1N=CN2[C@@H]1O[C@H](COP(=O)([O-])OP(=O)([O-])[O-])[C@@H](O)[C@H]1O
- Phosphatidylinositol-3,4,5-trisphosphate (MNXM726368; hmdb:HMDB0004249), C12H24O22P4, charge 0, SMILES CC(=O)OC(COP(=O)(O)O[C@H]1[C@H](O)[C@@H](OP(=O)(O)O)[C@H](OP(=O)(O)O)[C@@H](OP(=O)(O)O)[C@H]1O)OC(C)=O

The same reaction in each source database:
- VMH PI34P5K: ATP + 1-phosphatidyl-1D-myo-inositol 3,4-bisphosphate(5-) => h + ADP + 1-phosphatidyl-1D-myo-inositol 3,4,5-trisphosphate(7-)
- VMH PI34P5Kn: ATP + 1-phosphatidyl-1D-myo-inositol 3,4-bisphosphate(5-) => h + ADP + 1-phosphatidyl-1D-myo-inositol 3,4,5-trisphosphate(7-)
